# GABA-A receptor (Gabra2, Gabra3, Gabrg2)

Organism: Rattus norvegicus
Source: CORUM
Cell line: Brain
Purification: experimental
Reference: PMID 8557845

Subunits (3):
- Gabrg2 (gamma-aminobutyric acid type A receptor subunit gamma 2): Gamma-aminobutyric acid receptor subunit gamma-2
- Gabra2 (gamma-aminobutyric acid type A receptor subunit alpha 2): Gamma-aminobutyric acid receptor subunit alpha-2
- Gabra3 (gamma-aminobutyric acid type A receptor subunit alpha 3): Gamma-aminobutyric acid receptor subunit alpha-3

Functions: GABA-A receptor activity
